Candidate Homo sapiens genes, from OCR of the figure and alias matching: THBS1, TNC, SOX9, GJB6, FZD7, GLI1, CTNNB1, SFRP1, SNAI1, IGF2BP1

Caption: . Scheme of melanocyte-induced proliferation, migration and differentiation through GLI1 activation. In the human vitiligo skin, bulge-specific genes GJB6, THBS1, TNC, and FZD7 (blue shapes) are expressed in the melanocyte precursors in the bulge at similar levels before () and after NBUVB-treatment (). These genes are proposed to be involved in cellular adhesion and in maintaining stemness in the bulge melanocyte precursors through β-catenin signaling. Epidermal melanocytes are absent in the interfollicular epidermis (IE) of untreated vitiligo skin, illustrated by the decreased height of all triangles, and their absence in the IE in . In contrast, TYR (brown triangles) is expressed at low levels in both untreated and NBUVB-treated bulge melanocyte precursors, and is expressed at significantly higher levels in the regenerated epidermal melanocytes of NBUVB-treated vitiligo skin, indicating active melanogenesis. GLI1 expression (red triangles) is significantly higher in the NBUVB-treated bulge melanocytes of vitiligo skin compared to untreated vitiligo skin, suggesting a role for GLI1 in the repigmentation process. We identified SOX9 constitutively expressed by the melanocytes precursors in the human bulge of normal and vitiligo skin (). Activation of FZD7 (a Wnt receptor) was associated with reduced phosphorylation of β-catenin and its nuclear accumulation (). Gli1 can induce the accumulation of transcriptionally active β-catenin in cell nuclei (). β-catenin can enhance the transcriptional activity of GLI1 (; ; ). GLI1 induction in the bulge melanocyte and keratinocyte precursors by NBUVB is supposedly influenced by nuclear translocation of β-catenin, and by interaction with SOX9, with a shift in the balance of maintaining stemness to greater differentiation, proliferation, and migration. Cross-talk activation between β-catenin and GLI1 under NBUVB. β-catenin can enhance the transcriptional activity of GLI1 () likely through regulation of the β-catenin key downstream targets, IGF2BP1 (CRD-BP) and myc (). Once activated by β-catenin, IGF2BP1 and myc can activate GLI1 likely by binding to the GLI1 mRNA coding region (; ). GLI1 also regulates β-catenin at the transcription level, through its targets, SNAIL, WNT, and SFRP1 (). GLI1 can induce SNAIL expression which then interacts with β-catenin and stimulates its expression activity at transcription level (), and at protein level (). SFRP1 and Wnt have opposite effects on β-catenin signaling, as a negative feedback, or as a control mechanism after GLI1 induction, to prevent over-activation of WNT/β-catenin pathway. SFRP1 is a melanocyte stem gene that we identified upregulated in the bulge of NBVUB-treated vitiligo skin and normal skin ().Experimental evidence used for this figure was generated in either human models, or Gli1 transgenic mice, or on in vitro experiments performed on rat kidney cells, murine LLC-11 hepatocellular carcinoma cells, human stomach, colon, and lung cancer cells.##, cytoplasmic β-catenin; ◊◊, nuclear β-catenin
Paper: REPIGMENTATION OF HUMAN VITILIGO SKIN BY NBUVB IS CONTROLLED BY TRANSCRIPTION OF GLI1 AND ACTIVATION OF β-CATENIN PATHWAY IN THE HAIR FOLLICLE BULGE STEM CELLS. Nathaniel B. Goldstein, et al. J Invest Dermatol. 2018 Mar;138(3):657-668. PMC6135256, F4
Pathway figure: The effects of NBUVB on the bulge and epidermis of human vitiligo skin during repigmentation
